Pectins (part 9 of 10)
Mus musculus, Comparative Toxicogenomics Database, MeSH D010368

- [perfluorooctane sulfonic acid co-treated with Pectins] results in decreased expression of SLC30A10 mRNA (PMID 36331819)
- [perfluorooctane sulfonic acid co-treated with Pectins] results in decreased expression of SLC30A3 mRNA (PMID 36331819)
- [perfluorooctane sulfonic acid co-treated with Pectins] results in decreased expression of SLC30A7 mRNA (PMID 36331819)
- [perfluorooctane sulfonic acid co-treated with Pectins] results in decreased expression of SLC31A1 mRNA (PMID 36331819)
- [perfluorooctane sulfonic acid co-treated with Pectins] results in increased expression of SLC35A5 mRNA (PMID 36331819)
- [perfluorooctane sulfonic acid co-treated with Pectins] results in decreased expression of SLC35B4 mRNA (PMID 36331819)
- [perfluorooctane sulfonic acid co-treated with Pectins] results in increased expression of SLC35D1 mRNA (PMID 36331819)
- [perfluorooctane sulfonic acid co-treated with Pectins] results in increased expression of SLC35D2 mRNA (PMID 36331819)
- [perfluorooctane sulfonic acid co-treated with Pectins] results in decreased expression of SLC35E1 mRNA (PMID 36331819)
- [perfluorooctane sulfonic acid co-treated with Pectins] results in increased expression of SLC35F2 mRNA (PMID 36331819)
- [perfluorooctane sulfonic acid co-treated with Pectins] results in increased expression of SLC35F5 mRNA (PMID 36331819)
- [perfluorooctane sulfonic acid co-treated with Pectins] results in decreased expression of SLC38A10 mRNA (PMID 36331819)
- [perfluorooctane sulfonic acid co-treated with Pectins] results in decreased expression of SLC38A2 mRNA (PMID 36331819)
- [perfluorooctane sulfonic acid co-treated with Pectins] results in decreased expression of SLC38A9 mRNA (PMID 36331819)
- [perfluorooctane sulfonic acid co-treated with Pectins] results in decreased expression of SLC39A10 mRNA (PMID 36331819)
- [perfluorooctane sulfonic acid co-treated with Pectins] results in increased expression of SLC39A11 mRNA (PMID 36331819)
- [perfluorooctane sulfonic acid co-treated with Pectins] results in decreased expression of SLC39A14 mRNA (PMID 36331819)
- [perfluorooctane sulfonic acid co-treated with Pectins] results in increased expression of SLC39A4 mRNA (PMID 36331819)
- [perfluorooctane sulfonic acid co-treated with Pectins] results in increased expression of SLC39A5 mRNA (PMID 36331819)
- [perfluorooctane sulfonic acid co-treated with Pectins] results in decreased expression of SLC3A1 mRNA (PMID 36331819)
- [perfluorooctane sulfonic acid co-treated with Pectins] results in increased expression of SLC3A2 mRNA (PMID 36331819)
- [perfluorooctane sulfonic acid co-treated with Pectins] results in decreased expression of SLC41A2 mRNA (PMID 36331819)
- [perfluorooctane sulfonic acid co-treated with Pectins] results in increased expression of SLC44A1 mRNA (PMID 36331819)
- [perfluorooctane sulfonic acid co-treated with Pectins] results in increased expression of SLC44A3 mRNA (PMID 36331819)
- [perfluorooctane sulfonic acid co-treated with Pectins] results in decreased expression of SLC45A3 mRNA (PMID 36331819)
- [perfluorooctane sulfonic acid co-treated with Pectins] results in increased expression of SLC48A1 mRNA (PMID 36331819)
- [perfluorooctane sulfonic acid co-treated with Pectins] results in decreased expression of SLC4A1AP mRNA (PMID 36331819)
- [perfluorooctane sulfonic acid co-treated with Pectins] results in increased expression of SLC4A7 mRNA (PMID 36331819)
- [perfluorooctane sulfonic acid co-treated with Pectins] results in increased expression of SLC52A2 mRNA (PMID 36331819)
- [perfluorooctane sulfonic acid co-treated with Pectins] results in increased expression of SLC5A6 mRNA (PMID 36331819)
- [perfluorooctane sulfonic acid co-treated with Pectins] results in decreased expression of SLC66A2 mRNA (PMID 36331819)
- [perfluorooctane sulfonic acid co-treated with Pectins] results in increased expression of SLC6A16 mRNA (PMID 36331819)
- [perfluorooctane sulfonic acid co-treated with Pectins] results in increased expression of SLC6A19 mRNA (PMID 36331819)
- [perfluorooctane sulfonic acid co-treated with Pectins] results in decreased expression of SLC6A6 mRNA (PMID 36331819)
- [perfluorooctane sulfonic acid co-treated with Pectins] results in increased expression of SLC6A8 mRNA (PMID 36331819)
- [perfluorooctane sulfonic acid co-treated with Pectins] results in decreased expression of SLCO1A1 mRNA (PMID 36331819)
- [perfluorooctane sulfonic acid co-treated with Pectins] results in decreased expression of SLCO2A1 mRNA (PMID 36331819)
- [perfluorooctane sulfonic acid co-treated with Pectins] results in decreased expression of SLFN8 mRNA (PMID 36331819)
- [perfluorooctane sulfonic acid co-treated with Pectins] results in decreased expression of SMAGP mRNA (PMID 36331819)
- [perfluorooctane sulfonic acid co-treated with Pectins] results in decreased expression of SMAP2 mRNA (PMID 36331819)
- [perfluorooctane sulfonic acid co-treated with Pectins] results in decreased expression of SMC3 mRNA (PMID 36331819)
- [perfluorooctane sulfonic acid co-treated with Pectins] results in decreased expression of SMG9 mRNA (PMID 36331819)
- [perfluorooctane sulfonic acid co-treated with Pectins] results in increased expression of SMIM12 mRNA (PMID 36331819)
- [perfluorooctane sulfonic acid co-treated with Pectins] results in increased expression of SMOC2 mRNA (PMID 36331819)
- [perfluorooctane sulfonic acid co-treated with Pectins] results in increased expression of SMPD2 mRNA (PMID 36331819)
- [perfluorooctane sulfonic acid co-treated with Pectins] results in increased expression of SMPD3 mRNA (PMID 36331819)
- [perfluorooctane sulfonic acid co-treated with Pectins] results in decreased expression of SMYD1 mRNA (PMID 36331819)
- [perfluorooctane sulfonic acid co-treated with Pectins] results in increased expression of SNAPIN mRNA (PMID 36331819)
- [perfluorooctane sulfonic acid co-treated with Pectins] results in increased expression of SNHG1 mRNA (PMID 36331819)
- [perfluorooctane sulfonic acid co-treated with Pectins] results in increased expression of SNHG11 mRNA (PMID 36331819)
- [perfluorooctane sulfonic acid co-treated with Pectins] results in increased expression of SNHG18 mRNA (PMID 36331819)
- [perfluorooctane sulfonic acid co-treated with Pectins] results in increased expression of SNHG5 mRNA (PMID 36331819)
- [perfluorooctane sulfonic acid co-treated with Pectins] results in increased expression of SNHG6 mRNA (PMID 36331819)
- [perfluorooctane sulfonic acid co-treated with Pectins] results in increased expression of SNN mRNA (PMID 36331819)
- [perfluorooctane sulfonic acid co-treated with Pectins] results in decreased expression of SNORD104 mRNA (PMID 36331819)
- [perfluorooctane sulfonic acid co-treated with Pectins] results in decreased expression of SNRK mRNA (PMID 36331819)
- [perfluorooctane sulfonic acid co-treated with Pectins] results in increased expression of SNRNP48 mRNA (PMID 36331819)
- [perfluorooctane sulfonic acid co-treated with Pectins] results in decreased expression of SNRNP70 mRNA (PMID 36331819)
- [perfluorooctane sulfonic acid co-treated with Pectins] results in increased expression of SNRPN mRNA (PMID 36331819)
- [perfluorooctane sulfonic acid co-treated with Pectins] results in increased expression of SNX10 mRNA (PMID 36331819)
- [perfluorooctane sulfonic acid co-treated with Pectins] results in increased expression of SNX2 mRNA (PMID 36331819)
- [perfluorooctane sulfonic acid co-treated with Pectins] results in increased expression of SNX5 mRNA (PMID 36331819)
- [perfluorooctane sulfonic acid co-treated with Pectins] results in increased expression of SNX6 mRNA (PMID 36331819)
- [perfluorooctane sulfonic acid co-treated with Pectins] results in increased expression of SNX9 mRNA (PMID 36331819)
- [perfluorooctane sulfonic acid co-treated with Pectins] results in decreased expression of SOCS2 mRNA (PMID 36331819)
- [perfluorooctane sulfonic acid co-treated with Pectins] results in decreased expression of SORT1 mRNA (PMID 36331819)
- [perfluorooctane sulfonic acid co-treated with Pectins] results in decreased expression of SP1 mRNA (PMID 36331819)
- [perfluorooctane sulfonic acid co-treated with Pectins] results in increased expression of SP3OS mRNA (PMID 36331819)
- [perfluorooctane sulfonic acid co-treated with Pectins] results in decreased expression of SPARCL1 mRNA (PMID 36331819)
- [perfluorooctane sulfonic acid co-treated with Pectins] results in decreased expression of SPATA13 mRNA (PMID 36331819)
- [perfluorooctane sulfonic acid co-treated with Pectins] results in increased expression of SPATA7 mRNA (PMID 36331819)
- [perfluorooctane sulfonic acid co-treated with Pectins] results in increased expression of SPC24 mRNA (PMID 36331819)
- [perfluorooctane sulfonic acid co-treated with Pectins] results in increased expression of SPINT2 mRNA (PMID 36331819)
- [perfluorooctane sulfonic acid co-treated with Pectins] results in increased expression of SPIRE2 mRNA (PMID 36331819)
- [perfluorooctane sulfonic acid co-treated with Pectins] results in decreased expression of SPN mRNA (PMID 36331819)
- [perfluorooctane sulfonic acid co-treated with Pectins] results in increased expression of SPNS2 mRNA (PMID 36331819)
- [perfluorooctane sulfonic acid co-treated with Pectins] results in decreased expression of SPRY4 mRNA (PMID 36331819)
- [perfluorooctane sulfonic acid co-treated with Pectins] results in increased expression of SPRYD7 mRNA (PMID 36331819)
- [perfluorooctane sulfonic acid co-treated with Pectins] results in increased expression of SPTLC2 mRNA (PMID 36331819)
- [perfluorooctane sulfonic acid co-treated with Pectins] results in decreased expression of SRCAP mRNA (PMID 36331819)
- [perfluorooctane sulfonic acid co-treated with Pectins] results in increased expression of SREK1IP1 mRNA (PMID 36331819)
- [perfluorooctane sulfonic acid co-treated with Pectins] results in increased expression of SRM mRNA (PMID 36331819)
- [perfluorooctane sulfonic acid co-treated with Pectins] results in decreased expression of SRMS mRNA (PMID 36331819)
- [perfluorooctane sulfonic acid co-treated with Pectins] results in decreased expression of SRP54C mRNA (PMID 36331819)
- [perfluorooctane sulfonic acid co-treated with Pectins] results in decreased expression of SRRM2 mRNA (PMID 36331819)
- [perfluorooctane sulfonic acid co-treated with Pectins] results in increased expression of SRSF12 mRNA (PMID 36331819)
- [perfluorooctane sulfonic acid co-treated with Pectins] results in decreased expression of SRSF2 mRNA (PMID 36331819)
- [perfluorooctane sulfonic acid co-treated with Pectins] results in decreased expression of SRSF4 mRNA (PMID 36331819)
- [perfluorooctane sulfonic acid co-treated with Pectins] results in increased expression of SRXN1 mRNA (PMID 36331819)
- [perfluorooctane sulfonic acid co-treated with Pectins] results in increased expression of SSBP1 mRNA (PMID 36331819)
- [perfluorooctane sulfonic acid co-treated with Pectins] results in increased expression of SSH1 mRNA (PMID 36331819)
- [perfluorooctane sulfonic acid co-treated with Pectins] results in increased expression of SSPN mRNA (PMID 36331819)
- [perfluorooctane sulfonic acid co-treated with Pectins] results in increased expression of SSR3 mRNA (PMID 36331819)
- [perfluorooctane sulfonic acid co-treated with Pectins] results in decreased expression of SSRP1 mRNA (PMID 36331819)
- [perfluorooctane sulfonic acid co-treated with Pectins] results in decreased expression of ST3GAL3 mRNA (PMID 36331819)
- [perfluorooctane sulfonic acid co-treated with Pectins] results in decreased expression of ST7L mRNA (PMID 36331819)
- [perfluorooctane sulfonic acid co-treated with Pectins] results in increased expression of STARD3NL mRNA (PMID 36331819)
- [perfluorooctane sulfonic acid co-treated with Pectins] results in increased expression of STARD5 mRNA (PMID 36331819)
- [perfluorooctane sulfonic acid co-treated with Pectins] results in decreased expression of STAT2 mRNA (PMID 36331819)
- [perfluorooctane sulfonic acid co-treated with Pectins] results in decreased expression of STAT3 mRNA (PMID 36331819)
- [perfluorooctane sulfonic acid co-treated with Pectins] results in decreased expression of STAT5B mRNA (PMID 36331819)
- [perfluorooctane sulfonic acid co-treated with Pectins] results in increased expression of STBD1 mRNA (PMID 36331819)
- [perfluorooctane sulfonic acid co-treated with Pectins] results in decreased expression of STEAP4 mRNA (PMID 36331819)
- [perfluorooctane sulfonic acid co-treated with Pectins] results in increased expression of STK17B mRNA (PMID 36331819)
- [perfluorooctane sulfonic acid co-treated with Pectins] results in decreased expression of STRA6L mRNA (PMID 36331819)
- [perfluorooctane sulfonic acid co-treated with Pectins] results in increased expression of STRADA mRNA (PMID 36331819)
- [perfluorooctane sulfonic acid co-treated with Pectins] results in decreased expression of STRIP1 mRNA (PMID 36331819)
- [perfluorooctane sulfonic acid co-treated with Pectins] results in decreased expression of STX1B mRNA (PMID 36331819)
- [perfluorooctane sulfonic acid co-treated with Pectins] results in increased expression of STX3 mRNA (PMID 36331819)
- [perfluorooctane sulfonic acid co-treated with Pectins] results in decreased expression of STXBP1 mRNA (PMID 36331819)
- [perfluorooctane sulfonic acid co-treated with Pectins] results in increased expression of SUCLG2 mRNA (PMID 36331819)
- [perfluorooctane sulfonic acid co-treated with Pectins] results in increased expression of SUGCT mRNA (PMID 36331819)
- [perfluorooctane sulfonic acid co-treated with Pectins] results in increased expression of SULF2 mRNA (PMID 36331819)
- [perfluorooctane sulfonic acid co-treated with Pectins] results in increased expression of SULT1D1 mRNA (PMID 36331819)
- [perfluorooctane sulfonic acid co-treated with Pectins] results in increased expression of SULT2A7 mRNA (PMID 36331819)
- [perfluorooctane sulfonic acid co-treated with Pectins] results in decreased expression of SULT2A8 mRNA (PMID 36331819)
- [perfluorooctane sulfonic acid co-treated with Pectins] results in decreased expression of SULT5A1 mRNA (PMID 36331819)
- [perfluorooctane sulfonic acid co-treated with Pectins] results in decreased expression of SUMF1 mRNA (PMID 36331819)
- [perfluorooctane sulfonic acid co-treated with Pectins] results in increased expression of SUMO1 mRNA (PMID 36331819)
- [perfluorooctane sulfonic acid co-treated with Pectins] results in increased expression of SUPT3 mRNA (PMID 36331819)
- [perfluorooctane sulfonic acid co-treated with Pectins] results in increased expression of SUPT4A mRNA (PMID 36331819)
- [perfluorooctane sulfonic acid co-treated with Pectins] results in increased expression of SUSD1 mRNA (PMID 36331819)
- [perfluorooctane sulfonic acid co-treated with Pectins] results in decreased expression of SUSD4 mRNA (PMID 36331819)
- [perfluorooctane sulfonic acid co-treated with Pectins] results in increased expression of SWI5 mRNA (PMID 36331819)
- [perfluorooctane sulfonic acid co-treated with Pectins] results in increased expression of SYAP1 mRNA (PMID 36331819)
- [perfluorooctane sulfonic acid co-treated with Pectins] results in increased expression of SYCE3 mRNA (PMID 36331819)
- [perfluorooctane sulfonic acid co-treated with Pectins] results in increased expression of SYNGR2 mRNA (PMID 36331819)
- [perfluorooctane sulfonic acid co-treated with Pectins] results in decreased expression of SYNM mRNA (PMID 36331819)
- [perfluorooctane sulfonic acid co-treated with Pectins] results in increased expression of SYS1 mRNA (PMID 36331819)
- [perfluorooctane sulfonic acid co-treated with Pectins] results in decreased expression of SYT3 mRNA (PMID 36331819)
- [perfluorooctane sulfonic acid co-treated with Pectins] results in increased expression of SYTL2 mRNA (PMID 36331819)
- [perfluorooctane sulfonic acid co-treated with Pectins] results in decreased expression of SZT2 mRNA (PMID 36331819)
- [perfluorooctane sulfonic acid co-treated with Pectins] results in increased expression of TACC3 mRNA (PMID 36331819)
- [perfluorooctane sulfonic acid co-treated with Pectins] results in decreased expression of TADA2B mRNA (PMID 36331819)
- [perfluorooctane sulfonic acid co-treated with Pectins] results in decreased expression of TAF15 mRNA (PMID 36331819)
- [perfluorooctane sulfonic acid co-treated with Pectins] results in decreased expression of TAF2 mRNA (PMID 36331819)
- [perfluorooctane sulfonic acid co-treated with Pectins] results in decreased expression of TAF5 mRNA (PMID 36331819)
- [perfluorooctane sulfonic acid co-treated with Pectins] results in increased expression of TAFA2 mRNA (PMID 36331819)
- [perfluorooctane sulfonic acid co-treated with Pectins] results in increased expression of TALDO1 mRNA (PMID 36331819)
- [perfluorooctane sulfonic acid co-treated with Pectins] results in decreased expression of TAOK2 mRNA (PMID 36331819)
- [perfluorooctane sulfonic acid co-treated with Pectins] results in decreased expression of TAOK3 mRNA (PMID 36331819)
- [perfluorooctane sulfonic acid co-treated with Pectins] results in decreased expression of TAP1 mRNA (PMID 36331819)
- [perfluorooctane sulfonic acid co-treated with Pectins] results in decreased expression of TAPBPL mRNA (PMID 36331819)
- [perfluorooctane sulfonic acid co-treated with Pectins] results in decreased expression of TAPT1 mRNA (PMID 36331819)
- [perfluorooctane sulfonic acid co-treated with Pectins] results in decreased expression of TARS1 mRNA (PMID 36331819)
- [perfluorooctane sulfonic acid co-treated with Pectins] results in decreased expression of TAT mRNA (PMID 36331819)
- [perfluorooctane sulfonic acid co-treated with Pectins] results in decreased expression of TBC1D10B mRNA (PMID 36331819)
- [perfluorooctane sulfonic acid co-treated with Pectins] results in increased expression of TBC1D20 mRNA (PMID 36331819)
- [perfluorooctane sulfonic acid co-treated with Pectins] results in decreased expression of TBC1D30 mRNA (PMID 36331819)
- [perfluorooctane sulfonic acid co-treated with Pectins] results in decreased expression of TBC1D8 mRNA (PMID 36331819)
- [perfluorooctane sulfonic acid co-treated with Pectins] results in increased expression of TBCEL mRNA (PMID 36331819)
- [perfluorooctane sulfonic acid co-treated with Pectins] results in increased expression of TC2N mRNA (PMID 36331819)
- [perfluorooctane sulfonic acid co-treated with Pectins] results in decreased expression of TCEA2 mRNA (PMID 36331819)
- [perfluorooctane sulfonic acid co-treated with Pectins] results in increased expression of TCEAL8 mRNA (PMID 36331819)
- [perfluorooctane sulfonic acid co-treated with Pectins] results in increased expression of TCTA mRNA (PMID 36331819)
- [perfluorooctane sulfonic acid co-treated with Pectins] results in decreased expression of TDG mRNA (PMID 36331819)
- [perfluorooctane sulfonic acid co-treated with Pectins] results in decreased expression of TDRD7 mRNA (PMID 36331819)
- [perfluorooctane sulfonic acid co-treated with Pectins] results in increased expression of TDRP mRNA (PMID 36331819)
- [perfluorooctane sulfonic acid co-treated with Pectins] results in decreased expression of TEC mRNA (PMID 36331819)
- [perfluorooctane sulfonic acid co-treated with Pectins] results in decreased expression of TEDC2 mRNA (PMID 36331819)
- [perfluorooctane sulfonic acid co-treated with Pectins] results in increased expression of TEN1 mRNA (PMID 36331819)
- [perfluorooctane sulfonic acid co-treated with Pectins] results in decreased expression of TENT4A mRNA (PMID 36331819)
- [perfluorooctane sulfonic acid co-treated with Pectins] results in decreased expression of TENT5A mRNA (PMID 36331819)
- [perfluorooctane sulfonic acid co-treated with Pectins] results in decreased expression of TENT5C mRNA (PMID 36331819)
- [perfluorooctane sulfonic acid co-treated with Pectins] results in decreased expression of TEX10 mRNA (PMID 36331819)
- [perfluorooctane sulfonic acid co-treated with Pectins] results in increased expression of TEX264 mRNA (PMID 36331819)
- [perfluorooctane sulfonic acid co-treated with Pectins] results in decreased expression of TFF3 mRNA (PMID 36331819)
- [perfluorooctane sulfonic acid co-treated with Pectins] results in increased expression of TFPI2 mRNA (PMID 36331819)
- [perfluorooctane sulfonic acid co-treated with Pectins] results in decreased expression of TFR2 mRNA (PMID 36331819)
- [perfluorooctane sulfonic acid co-treated with Pectins] results in increased expression of TFRC mRNA (PMID 36331819)
- [perfluorooctane sulfonic acid co-treated with Pectins] results in increased expression of TGFBR2 mRNA (PMID 36331819)
- [perfluorooctane sulfonic acid co-treated with Pectins] results in decreased expression of TGIF1 mRNA (PMID 36331819)
- [perfluorooctane sulfonic acid co-treated with Pectins] results in decreased expression of TGM1 mRNA (PMID 36331819)
- [perfluorooctane sulfonic acid co-treated with Pectins] results in decreased expression of TGTP2 mRNA (PMID 36331819)
- [perfluorooctane sulfonic acid co-treated with Pectins] results in decreased expression of THBD mRNA (PMID 36331819)
- [perfluorooctane sulfonic acid co-treated with Pectins] results in increased expression of THEM6 mRNA (PMID 36331819)
- [perfluorooctane sulfonic acid co-treated with Pectins] results in increased expression of THEM7 mRNA (PMID 36331819)
- [perfluorooctane sulfonic acid co-treated with Pectins] results in increased expression of THEMIS mRNA (PMID 36331819)
- [perfluorooctane sulfonic acid co-treated with Pectins] results in increased expression of THNSL2 mRNA (PMID 36331819)
- [perfluorooctane sulfonic acid co-treated with Pectins] results in increased expression of THRSP mRNA (PMID 36331819)
- [perfluorooctane sulfonic acid co-treated with Pectins] results in decreased expression of TIMD2 mRNA (PMID 36331819)
- [perfluorooctane sulfonic acid co-treated with Pectins] results in decreased expression of TIMELESS mRNA (PMID 36331819)
- [perfluorooctane sulfonic acid co-treated with Pectins] results in increased expression of TIMM13 mRNA (PMID 36331819)
- [perfluorooctane sulfonic acid co-treated with Pectins] results in increased expression of TIMM21 mRNA (PMID 36331819)
- [perfluorooctane sulfonic acid co-treated with Pectins] results in increased expression of TIMM8A1 mRNA (PMID 36331819)
- [perfluorooctane sulfonic acid co-treated with Pectins] results in increased expression of TIMP1 mRNA (PMID 36331819)
- [perfluorooctane sulfonic acid co-treated with Pectins] results in decreased expression of TINF2 mRNA (PMID 36331819)
- [perfluorooctane sulfonic acid co-treated with Pectins] results in increased expression of TKT mRNA (PMID 36331819)
- [perfluorooctane sulfonic acid co-treated with Pectins] results in increased expression of TLCD1 mRNA (PMID 36331819)
- [perfluorooctane sulfonic acid co-treated with Pectins] results in decreased expression of TLCD2 mRNA (PMID 36331819)
- [perfluorooctane sulfonic acid co-treated with Pectins] results in decreased expression of TLE1 mRNA (PMID 36331819)
- [perfluorooctane sulfonic acid co-treated with Pectins] results in increased expression of TLE3 mRNA (PMID 36331819)
- [perfluorooctane sulfonic acid co-treated with Pectins] results in decreased expression of TLR12 mRNA (PMID 36331819)
- [perfluorooctane sulfonic acid co-treated with Pectins] results in decreased expression of TM2D3 mRNA (PMID 36331819)
- [perfluorooctane sulfonic acid co-treated with Pectins] results in increased expression of TM4SF20 mRNA (PMID 36331819)
- [perfluorooctane sulfonic acid co-treated with Pectins] results in increased expression of TM4SF4 mRNA (PMID 36331819)
- [perfluorooctane sulfonic acid co-treated with Pectins] results in increased expression of TMA16 mRNA (PMID 36331819)
- [perfluorooctane sulfonic acid co-treated with Pectins] results in increased expression of TMBIM1 mRNA (PMID 36331819)
- [perfluorooctane sulfonic acid co-treated with Pectins] results in decreased expression of TMC7 mRNA (PMID 36331819)
- [perfluorooctane sulfonic acid co-treated with Pectins] results in decreased expression of TMCC1 mRNA (PMID 36331819)
- [perfluorooctane sulfonic acid co-treated with Pectins] results in decreased expression of TMEM108 mRNA (PMID 36331819)
- [perfluorooctane sulfonic acid co-treated with Pectins] results in increased expression of TMEM123 mRNA (PMID 36331819)
- [perfluorooctane sulfonic acid co-treated with Pectins] results in decreased expression of TMEM131 mRNA (PMID 36331819)
- [perfluorooctane sulfonic acid co-treated with Pectins] results in increased expression of TMEM134 mRNA (PMID 36331819)
- [perfluorooctane sulfonic acid co-treated with Pectins] results in increased expression of TMEM136 mRNA (PMID 36331819)
- [perfluorooctane sulfonic acid co-treated with Pectins] results in increased expression of TMEM169 mRNA (PMID 36331819)
- [perfluorooctane sulfonic acid co-treated with Pectins] results in increased expression of TMEM176A mRNA (PMID 36331819)
- [perfluorooctane sulfonic acid co-treated with Pectins] results in increased expression of TMEM176B mRNA (PMID 36331819)
- [perfluorooctane sulfonic acid co-treated with Pectins] results in increased expression of TMEM184A mRNA (PMID 36331819)
- [perfluorooctane sulfonic acid co-treated with Pectins] results in decreased expression of TMEM19 mRNA (PMID 36331819)
- [perfluorooctane sulfonic acid co-treated with Pectins] results in increased expression of TMEM205 mRNA (PMID 36331819)
- [perfluorooctane sulfonic acid co-treated with Pectins] results in decreased expression of TMEM218 mRNA (PMID 36331819)
- [perfluorooctane sulfonic acid co-treated with Pectins] results in increased expression of TMEM222 mRNA (PMID 36331819)
- [perfluorooctane sulfonic acid co-treated with Pectins] results in increased expression of TMEM258 mRNA (PMID 36331819)
- [perfluorooctane sulfonic acid co-treated with Pectins] results in increased expression of TMEM38B mRNA (PMID 36331819)
- [perfluorooctane sulfonic acid co-treated with Pectins] results in decreased expression of TMEM39A mRNA (PMID 36331819)
- [perfluorooctane sulfonic acid co-treated with Pectins] results in increased expression of TMEM5 mRNA (PMID 36331819)
- [perfluorooctane sulfonic acid co-treated with Pectins] results in increased expression of TMEM51 mRNA (PMID 36331819)
- [perfluorooctane sulfonic acid co-treated with Pectins] results in increased expression of TMEM60 mRNA (PMID 36331819)
- [perfluorooctane sulfonic acid co-treated with Pectins] results in decreased expression of TMEM63A mRNA (PMID 36331819)
- [perfluorooctane sulfonic acid co-treated with Pectins] results in increased expression of TMEM65 mRNA (PMID 36331819)
- [perfluorooctane sulfonic acid co-treated with Pectins] results in increased expression of TMEM69 mRNA (PMID 36331819)
- [perfluorooctane sulfonic acid co-treated with Pectins] results in increased expression of TMEM70 mRNA (PMID 36331819)
- [perfluorooctane sulfonic acid co-treated with Pectins] results in increased expression of TMEM97 mRNA (PMID 36331819)
- [perfluorooctane sulfonic acid co-treated with Pectins] results in increased expression of TMPRSS2 mRNA (PMID 36331819)
